Isosorbide Dinitrate
organism not stated, Comparative Toxicogenomics Database, MeSH D007548

Effects on cell and tissue processes:
- Isosorbide Dinitrate results in decreased regulation of blood pressure, in Cardiovascular System (PMID 8319419)
